Monobactam biosynthesis in Corynebacterium striatum
Subsystem of iCstr1054FB23 (BioModels MODEL2304270001), a genome-scale metabolic model of Corynebacterium striatum. It holds 2 reactions and 3 genes.

- L-Aspartate + ATP <=> 4-Phospho-L-aspartate + ADP in the default. Aspartate kinase (EC 2.7.2.4), encoded by I6I11_10170.
- ATP + H+ + Sulfate => Adenosine 5'-phosphosulfate + Diphosphate in the default. Sulfate adenylyltransferase (EC 2.7.7.4), encoded by I6I11_07420 and I6I11_07425.

Genes: I6I11_10170, I6I11_07420, I6I11_07425